Adra2a-Ppp1r9b complex
Organism: Rattus norvegicus
Source: CORUM 5.0

Subunits:
Adra2a
Ppp1r9b